Relations of Homo sapiens COL5A1-AS1 in Comparative Toxicogenomics Database, through Pathway Commons

COL5A1-AS1 is affected by propanal [PMID 26079696].